Lidocaine
Canis lupus familiaris, Comparative Toxicogenomics Database, MeSH D008012

Effects on cell and tissue processes:
- Lidocaine affects cellular respiration, in Myocardium (PMID 6856981)
- Lidocaine results in decreased glomerular filtration, in Kidney (PMID 12470202)
- Lidocaine results in decreased membrane lipid catabolic process, in Kidney (PMID 12470202)
- Lidocaine affects oxidative phosphorylation, in Myocardium (PMID 6856981)
- Lidocaine inhibits the reaction [Alprostadil results in increased positive regulation of urine volume], in Kidney (PMID 7614653)
- [Lidocaine co-treated with Oxygen] results in increased regulation of blood pressure, in Cardiovascular System (PMID 8837191)
- Lidocaine results in increased regulation of blood pressure, in Cardiovascular System (PMID 9241340)
- Lidocaine results in increased vasoconstriction, in Lung, Blood Vessels (PMID 8837191)
- Lidocaine results in increased vasoconstriction, in Blood Vessels (PMID 9241340)
